Szappanos2011_GeneticInteractionNetwork_YeastMetabolism (BioModels MODEL1107190000): Sterol Metabolism
Organism: Saccharomyces cerevisiae
49 reactions and 32 genes.

- Ergosta 5 7 22 24 28 tetraen 3beta ol + H + Nicotinamide adenine dinucleotide phosphate reduced -> Ergosterol + Nicotinamide adenine dinucleotide phosphate in the endoplasmic_Reticulum. C s24 sterol reductase endoplamic reticular (EC 1.3.1.71), encoded by ERG4 [YGL012W].
- 0.01 episterol ester yeast specific + H2O -> 0.01 episterol + H + 0.02 Hexadecanoate n C160 + 0.655 Hexadecenoate n C161 + 0.01 hexacosanoate n C260 + 0.03 octadecanoate n C180 + 0.27 octadecenoate n C181 + 0.015 tetradecanoate n C140 in the extra_organism. episterol ester hydrolase yeast specific extracellular, encoded by YEH2 [YLR020C].
- 0.01 ergosterol ester yeast specific + H2O -> 0.01 Ergosterol + H + 0.02 Hexadecanoate n C160 + 0.655 Hexadecenoate n C161 + 0.01 hexacosanoate n C260 + 0.03 octadecanoate n C180 + 0.27 octadecenoate n C181 + 0.015 tetradecanoate n C140 in the extra_organism. ergosterol ester hydrolase yeast specific extracellular, encoded by YEH2 [YLR020C].
- 0.01 fecosterol ester yeast specific + H2O -> 0.01 fecosterol + H + 0.02 Hexadecanoate n C160 + 0.655 Hexadecenoate n C161 + 0.01 hexacosanoate n C260 + 0.03 octadecanoate n C180 + 0.27 octadecenoate n C181 + 0.015 tetradecanoate n C140 in the extra_organism. fecosterol ester hydrolase yeast specific extracellular, encoded by YEH2 [YLR020C].
- Coenzyme A + R Mevalonate + 2 Nicotinamide adenine dinucleotide phosphate <-> 2 H + Hydroxymethylglutaryl CoA + 2 Nicotinamide adenine dinucleotide phosphate reduced in the cytosol. Hydroxymethylglutaryl CoA reductase (EC 1.1.1.34), encoded by HMG2 [YLR450W] or HMG1 [YML075C].
- Coenzyme A + H + Hydroxymethylglutaryl CoA <-> Acetoacetyl CoA + Acetyl CoA + H2O in the cytosol. Hydroxymethylglutaryl CoA synthase (EC 4.1.3.5), encoded by ERG13 [YML126C].
- Coenzyme A + H + Hydroxymethylglutaryl CoA <-> Acetoacetyl CoA + Acetyl CoA + H2O in the mitochondria. Hydroxymethylglutaryl CoA synthase mitochondrial (EC 4.1.3.5), encoded by ERG13 [YML126C].
- H2O + 0.01 lanosterol ester yeast specific -> H + 0.02 Hexadecanoate n C160 + 0.655 Hexadecenoate n C161 + 0.01 hexacosanoate n C260 + 0.01 Lanosterol + 0.03 octadecanoate n C180 + 0.27 octadecenoate n C181 + 0.015 tetradecanoate n C140 in the extra_organism. lanosterol ester hydrolase yeast specific extracellular, encoded by YEH2 [YLR020C].
- S Squalene 2 3 epoxide -> Lanosterol in the cytosol. lanosterol synthase (EC 5.4.99.7), encoded by ERG7 [YHR072W].
- 0.655 Hexadecenoyl CoA n C161CoA + 0.01 Hexacosanoyl CoA n C260CoA + 0.01 Lanosterol + 0.27 Octadecenoyl CoA n C181CoA + 0.02 Palmitoyl CoA n C160CoA + 0.03 Stearoyl CoA n C180CoA + 0.015 Tetradecanoyl CoA n C140CoA -> Coenzyme A + 0.01 lanosterol ester yeast specific in the cytosol. Acyl CoAlanosterol acyltransferase yeast specific, encoded by ARE1 [YCR048W].
- H2O + 0.01 lanosterol ester yeast specific -> H + 0.02 Hexadecanoate n C160 + 0.655 Hexadecenoate n C161 + 0.01 hexacosanoate n C260 + 0.01 Lanosterol + 0.03 octadecanoate n C180 + 0.27 octadecenoate n C181 + 0.015 tetradecanoate n C140 in the cytosol. lanosterol ester hydrolase yeast specific, encoded by TGL1 [YKL140W] or YEH1 [YLL012W].
- 2 H + Lanosterol + 3 Nicotinamide adenine dinucleotide phosphate reduced + 3 O2 -> 4 4 dimethylcholesta 8 14 24 trienol + Formate + 4 H2O + 3 Nicotinamide adenine dinucleotide phosphate in the cytosol. cytochrome P450 lanosterol 14 alpha demethylase NADP (EC 1.14.14.1), encoded by ERG11 [YHR007C] and NCP1 [YHR042W].
- 4 4 dimethylcholesta 8 14 24 trienol + H + Nicotinamide adenine dinucleotide phosphate reduced -> 4 4 dimethylzymosterol + Nicotinamide adenine dinucleotide phosphate in the cytosol. C 14 sterol reductase, encoded by ERG24 [YNL280C].
- 4 4 dimethylzymosterol + 3 H + 3 Nicotinamide adenine dinucleotide phosphate reduced + 3 O2 -> 4 Methylzymosterol intermediate 1 + 4 H2O + 3 Nicotinamide adenine dinucleotide phosphate in the cytosol. C 4 sterol methyl oxidase 4 4 dimethylzymosterol, encoded by ERG25 [YGR060W].
- 4 Methylzymosterol intermediate 1 + Nicotinamide adenine dinucleotide -> 4 Methylzymosterol intermediate 2 + CO2 + H + Nicotinamide adenine dinucleotide reduced in the cytosol. C 3 sterol dehydrogenase 4 methylzymosterol (EC 5.3.3.1), encoded by ERG26 [YGL001C].
- 4 Methylzymosterol intermediate 2 + H + Nicotinamide adenine dinucleotide phosphate reduced -> 4 methylzymosterol + Nicotinamide adenine dinucleotide phosphate in the cytosol. C 3 sterol keto reductase 4 methylzymosterol (EC 1.1.1.270), encoded by ERG27 [YLR100W].
- 4 methylzymosterol + 3 H + 3 Nicotinamide adenine dinucleotide phosphate reduced + 3 O2 -> 4 H2O + 3 Nicotinamide adenine dinucleotide phosphate + zymosterol intermediate 1 in the cytosol. C 4 sterol methyl oxidase 4 methylzymosterol, encoded by ERG25 [YGR060W].
- Nicotinamide adenine dinucleotide + zymosterol intermediate 1 -> CO2 + H + Nicotinamide adenine dinucleotide reduced + zymosterol intermediate 2 in the cytosol. C 3 sterol dehydrogenase zymosterol (EC 5.3.3.1), encoded by ERG26 [YGL001C].
- H + Nicotinamide adenine dinucleotide phosphate reduced + zymosterol intermediate 2 -> Nicotinamide adenine dinucleotide phosphate + zymosterol in the cytosol. C 3 sterol keto reductase zymosterol, encoded by ERG27 [YLR100W].
- S Adenosyl L methionine + O2 + zymosterol -> S Adenosyl L homocysteine + Ergosta 5 7 22 24 28 tetraen 3beta ol + H + 2 H2O in the cytosol. cholestenol delta isomerase lumped reaction (EC 5.3.3.5), no gene assigned.
- S Adenosyl L methionine + zymosterol -> S Adenosyl L homocysteine + fecosterol + H in the cytosol. S adenosyl methionine delta 24 sterol c methyltransferase (EC 2.1.1.41), encoded by ERG6 [YML008C].
- fecosterol -> episterol in the cytosol. C 8 sterol isomerase, encoded by ERG2 [YMR202W].
- episterol + H + Nicotinamide adenine dinucleotide phosphate reduced + O2 -> ergosta 5 7 24 28 trienol + 2 H2O + Nicotinamide adenine dinucleotide phosphate in the cytosol. C 5 sterol desaturase, encoded by ERG3 [YLR056W].
- ergosta 5 7 24 28 trienol + H + Nicotinamide adenine dinucleotide phosphate reduced + O2 -> Ergosta 5 7 22 24 28 tetraen 3beta ol + 2 H2O + Nicotinamide adenine dinucleotide phosphate in the cytosol. C 22 sterol desaturase NADP, encoded by ERG5 [YMR015C] and NCP1 [YHR042W].
- ergosta 5 7 24 28 trienol + H + Nicotinamide adenine dinucleotide reduced + O2 -> Ergosta 5 7 22 24 28 tetraen 3beta ol + 2 H2O + Nicotinamide adenine dinucleotide in the cytosol. C 22 sterol desaturase NAD, encoded by (CBR1 [YIL043C] and CYB5 [YNL111C] and ERG5 [YMR015C]) or (CYB5 [YNL111C] and ERG5 [YMR015C] and MCR1 [YKL150W]).
- 0.01 episterol + 0.655 Hexadecenoyl CoA n C161CoA + 0.01 Hexacosanoyl CoA n C260CoA + 0.27 Octadecenoyl CoA n C181CoA + 0.02 Palmitoyl CoA n C160CoA + 0.03 Stearoyl CoA n C180CoA + 0.015 Tetradecanoyl CoA n C140CoA -> Coenzyme A + 0.01 episterol ester yeast specific in the cytosol. Acyl CoAepisterol acyltransferase yeast specific, encoded by ARE1 [YCR048W].
- 0.01 episterol ester yeast specific + H2O -> 0.01 episterol + H + 0.02 Hexadecanoate n C160 + 0.655 Hexadecenoate n C161 + 0.01 hexacosanoate n C260 + 0.03 octadecanoate n C180 + 0.27 octadecenoate n C181 + 0.015 tetradecanoate n C140 in the cytosol. episterol ester hydrolase yeast specific, encoded by YEH1 [YLL012W] or TGL1 [YKL140W].
- 0.01 fecosterol + 0.655 Hexadecenoyl CoA n C161CoA + 0.01 Hexacosanoyl CoA n C260CoA + 0.27 Octadecenoyl CoA n C181CoA + 0.02 Palmitoyl CoA n C160CoA + 0.03 Stearoyl CoA n C180CoA + 0.015 Tetradecanoyl CoA n C140CoA -> Coenzyme A + 0.01 fecosterol ester yeast specific in the cytosol. Acyl CoAfecosterol acyltransferase yeast specific, encoded by ARE1 [YCR048W].
- 0.01 fecosterol ester yeast specific + H2O -> 0.01 fecosterol + H + 0.02 Hexadecanoate n C160 + 0.655 Hexadecenoate n C161 + 0.01 hexacosanoate n C260 + 0.03 octadecanoate n C180 + 0.27 octadecenoate n C181 + 0.015 tetradecanoate n C140 in the cytosol. fecosterol ester hydrolase yeast specific, encoded by TGL1 [YKL140W] or YEH1 [YLL012W].
- 0.655 Hexadecenoyl CoA n C161CoA + 0.01 Hexacosanoyl CoA n C260CoA + 0.27 Octadecenoyl CoA n C181CoA + 0.02 Palmitoyl CoA n C160CoA + 0.03 Stearoyl CoA n C180CoA + 0.015 Tetradecanoyl CoA n C140CoA + 0.01 zymosterol -> Coenzyme A + 0.01 zymosterol ester yeast specific in the cytosol. Acyl CoAzymosterol acyltransferase yeast specific, encoded by ARE1 [YCR048W].
- H2O + 0.01 zymosterol ester yeast specific -> H + 0.02 Hexadecanoate n C160 + 0.655 Hexadecenoate n C161 + 0.01 hexacosanoate n C260 + 0.03 octadecanoate n C180 + 0.27 octadecenoate n C181 + 0.015 tetradecanoate n C140 + 0.01 zymosterol in the cytosol. zymosterol ester hydrolase yeast specific, encoded by TGL1 [YKL140W] or YEH1 [YLL012W].
- 2 H + Lanosterol + 3 Nicotinamide adenine dinucleotide reduced + 3 O2 -> 4 4 dimethylcholesta 8 14 24 trienol + Formate + 4 H2O + 3 Nicotinamide adenine dinucleotide in the cytosol. cytochrome P450 lanosterol 14 alpha demethylase NAD (EC 1.14.14.1), encoded by (CYB5 [YNL111C] and ERG11 [YHR007C] and MCR1 [YKL150W]) or (CBR1 [YIL043C] and CYB5 [YNL111C] and ERG11 [YHR007C]).
- ATP + R Mevalonate -> R 5 Phosphomevalonate + ADP + H in the cytosol. mevalonate kinase atp (EC 2.7.1.36), encoded by ERG12 [YMR208W].
- R 5 Phosphomevalonate + ATP -> R 5 Diphosphomevalonate + ADP in the cytosol. phosphomevalonate kinase (EC 2.7.4.2), encoded by ERG8 [YMR220W].
- R 5 Diphosphomevalonate + ATP -> ADP + CO2 + Isopentenyl diphosphate + Phosphate in the cytosol. diphosphomevalonate decarboxylase (EC 4.1.1.33), encoded by MVD1 [YNR043W].
- Dimethylallyl diphosphate + Isopentenyl diphosphate -> Geranyl diphosphate + Diphosphate in the cytosol. dimethylallyltranstransferase (EC 2.5.1.1), encoded by ERG20 [YJL167W].
- Geranyl diphosphate + Isopentenyl diphosphate -> Farnesyl diphosphate + Diphosphate in the cytosol. geranyltranstransferase (EC 2.5.1.10), encoded by ERG20 [YJL167W].
- Farnesyl diphosphate + Isopentenyl diphosphate -> Geranylgeranyl diphosphate + Diphosphate in the cytosol. farnesyltranstransferase (EC 2.5.1.29), encoded by BTS1 [YPL069C].
- 2 Farnesyl diphosphate + H + Nicotinamide adenine dinucleotide phosphate reduced -> Nicotinamide adenine dinucleotide phosphate + 2 Diphosphate + Squalene in the cytosol. Squalene synthase (EC 2.5.1.21), encoded by ERG9 [YHR190W].
- Isopentenyl diphosphate <-> Dimethylallyl diphosphate in the cytosol. isopentenyl diphosphate D isomerase (EC 5.3.3.2), encoded by IDI1 [YPL117C].
- CTP + R Mevalonate -> R 5 Phosphomevalonate + CDP + H in the cytosol. mevalonate kinase ctp (EC 2.7.1.36), encoded by ERG12 [YMR208W].
- GTP + R Mevalonate -> R 5 Phosphomevalonate + GDP + H in the cytosol. mevalonate kinase gtp (EC 2.7.1.36), encoded by ERG12 [YMR208W].
- R Mevalonate + UTP -> R 5 Phosphomevalonate + H + UDP in the cytosol. mevalonate kinase utp (EC 2.7.1.36), encoded by ERG12 [YMR208W].
- H + Nicotinamide adenine dinucleotide phosphate reduced + O2 + Squalene -> S Squalene 2 3 epoxide + H2O + Nicotinamide adenine dinucleotide phosphate in the endoplasmic_Reticulum. Squalene epoxidase endoplasmic reticular NADP (EC 1.14.99.7), encoded by ERG1 [YGR175C] and NCP1 [YHR042W].
- H + Nicotinamide adenine dinucleotide reduced + O2 + Squalene -> S Squalene 2 3 epoxide + H2O + Nicotinamide adenine dinucleotide in the endoplasmic_Reticulum. Squalene epoxidase endoplasmic reticular NAD (EC 1.14.99.7), encoded by (CBR1 [YIL043C] and CYB5 [YNL111C] and ERG1 [YGR175C]) or (CYB5 [YNL111C] and ERG1 [YGR175C] and MCR1 [YKL150W]).
- H2O + 0.01 zymosterol ester yeast specific -> H + 0.02 Hexadecanoate n C160 + 0.655 Hexadecenoate n C161 + 0.01 hexacosanoate n C260 + 0.03 octadecanoate n C180 + 0.27 octadecenoate n C181 + 0.015 tetradecanoate n C140 + 0.01 zymosterol in the extra_organism. zymosterol ester hydrolase yeast specific extracellular, encoded by YEH2 [YLR020C].
- 0.01 Ergosterol + 0.655 Hexadecenoyl CoA n C161CoA + 0.01 Hexacosanoyl CoA n C260CoA + 0.27 Octadecenoyl CoA n C181CoA + 0.02 Palmitoyl CoA n C160CoA + 0.03 Stearoyl CoA n C180CoA + 0.015 Tetradecanoyl CoA n C140CoA -> Coenzyme A + 0.01 ergosterol ester yeast specific in the cytosol. Acyl CoAergosterol acyltransferase yeast specific, encoded by ARE1 [YCR048W] or ARE2 [YNR019W].
- 0.01 ergosterol ester yeast specific + H2O -> 0.01 Ergosterol + H + 0.02 Hexadecanoate n C160 + 0.655 Hexadecenoate n C161 + 0.01 hexacosanoate n C260 + 0.03 octadecanoate n C180 + 0.27 octadecenoate n C181 + 0.015 tetradecanoate n C140 in the cytosol. ergosterol ester hydrolase yeast specific, encoded by TGL1 [YKL140W] or YEH1 [YLL012W].
- Ergosterol + UDPglucose -> ergosterol 3 beta D glucoside + H + UDP in the cytosol. UDP glucoseergosterol glucosyltransferase (EC 2.4.1.173), encoded by ATG26 [YLR189C].

Genes: ERG24, ERG5, NCP1, CBR1, CYB5, MCR1, ERG4, ERG26, ERG27, ERG25, ERG3, ERG2, ERG20, MVD1, ARE1, YEH1, TGL1, YEH2, ARE2, ATG26, BTS1, HMG2, HMG1, ERG13, IDI1, ERG11, ERG7, ERG12, ERG8, ERG6, ERG1, ERG9